Automatic matches of the figure's words to Homo sapiens gene names (unchecked): SRC, TF, SP1

Caption: Molecular pathway of estrogen receptor (ER) action. Typically, estrogen binds to the ligand-binding domain of receptors in the nucleus, which causes a conformational change. Estrogen-responsive elements (ERE) mediate genomic effects. RE, response element; TF, transcription factor; GF, growth factor; GF-R, growth factor receptor; CoA, co-activator; CoR, co-repressor; MAPK, mictogen-activated protein kinase; PI3K, phophoinositide 3-kinase; Src, proto-oncogene tyrosine-protein kinase; AP-1, activating protein-1; Sp-1, stimulating protein-1. Adapted from Nie et al.
Paper: Roles of Sex Hormones and Gender in the Gut Microbiota. Kichul Yoon, et al. J Neurogastroenterol Motil. 2021 Jul 30;27(3):314-325. PMC8266488, F3
Pathway figure: Sex Hormones and Gender in the Gut Microbiota
